Metabolic pathways of sphingolipid metabolism
Regulation of Phosphatidic Acid Metabolism by Sphingolipids in the Central Nervous System. Susana J. Pasquaré, et al. J Lipids. 2011;2011:342576. PMC3068476, Figure 1

Metabolic pathways of sphingolipid metabolism. Ceramide (Cer) is either sinthesized by de novo pathway through the sequential action of serine palmitoyl transferase (SPT), ketosphinganine reductase (3-KR), ceramide synthase (CerS), and dihydroceramide desaturase (DES), or it is generated from sphingomyelin (SM) hydrolisis by sphingomyelinase enzyme (SMase). Cer could be converted into sphingosine (Sph) by ceramidase (CDase) action. Ceramide kinase (CerK) and sphingosine kinase (SphK) generate ceramide 1-phosphate (C1P) and sphingosine 1-phosphate (S1P), respectively.
